A drug

## Efficacy
Laxative

This drug is Polycarbophil (USP/INN).
KEGG drug D06460
Also called: Noveon AA-1 (TN)

## Cross-references
CAS: 9003-97-8
PubChem: 47208116
NIKKAJI: J2.215.157F
